KES1, oxysterol-binding protein KES1 (Saccharomyces cerevisiae S288c)
============================================================

Lipid-related gene in the LIPID MAPS Proteome Database (LMP007096). Gene ID 855958. UniProt P35844.

Synonyms: BSR3; LPI3; OSH4
Function: Plays a role in ergosterol synthesis.
Similarity: Belongs to the OSBP family
Similarity: Belongs to the OSBP family. {ECO:0000305}.
GO function: lipid binding (IDA); oxysterol binding (IMP); phosphatidic acid binding (IDA); phosphatidylinositol-4,5-bisphosphate binding (IMP); phosphatidylinositol-4-phosphate binding (IDA); sterol transporter activity (IDA)
GO process: endocytosis (IGI); ER to Golgi ceramide transport (IMP); exocytosis (IGI); maintenance of cell polarity (IGI); positive regulation of phosphatase activity (IDA); post-Golgi vesicle-mediated transport (IGI); sterol biosynthetic process (IEA); sterol transport (IDA)
GO component: cytoplasm (IDA); extrinsic component of membrane (IDA); Golgi membrane (IDA)
Domains: Oxysterol-binding protein; Oxysterol-binding protein, conserved site